Organism: Bacillus subtilis 168
Source: SubtiWiki

Genes in order:
1. hisS (BSU_27560): histidyl-tRNA synthetase
2. aspS (BSU_27550): aspartyl-tRNA synthetase

Transcriptional antitermination: T-box

Operon: hisS to aspS operon
